Relations of Homo sapiens IGKV3-20 in Comparative Toxicogenomics Database, through Pathway Commons
Gene-to-gene relations here were derived automatically, often by joining two papers through a shared chemical. They need not mean that one gene acts on the other.

IGKV3-20 has its state changed by ABCB1 [PMID 23896426, 25728017]; ABCG2 [PMID 23896426, 37660740]; ALAD [PMID 16341691, 19515364, 20510440, 23896426, 30025905, 30081045]; ALDH2 [PMID 23896426, 28212632]; ATOX1 [PMID 23896426, 32278528]; ATP7A [PMID 11350187, 14985339, 15467011, 15923132, 21336677, 23345593 and 5 more]; ATP7B [PMID 16549536, 23896426, 24368744, 24522273, 32278528]; BACH1 [PMID 23896426, 36096218]; CA1 [PMID 23720494, 23896426]; CLDN3 [PMID 23053666, 23896426]; CLDN4 [PMID 23053666, 23896426]; EGF [PMID 1374684, 1381348, 1502195, 2466336, 2833705, 7517665 and 128 more]; ESR1 [PMID 1374684, 1381348, 2466336, 2833705, 7517665, 7543144 and 128 more]; GCLC [PMID 23896426]; GCLM [PMID 23896426, 25728017]; GSTT1 [PMID 23896426, 25728017]; HECTD4 [PMID 23896426, 28212632]; HSPA1B [PMID 16513158, 23896426]; IFNA1 [PMID 16005709, 23896426]; IFNA13 [PMID 16005709, 23896426]; IFNG [PMID 19306086, 23896426]; IL1A [PMID 1502195, 9278552, 23896426]; IL1B [PMID 1502195, 23896426]; IL6 [PMID 16513158, 20471814, 21333594, 23896426]; LEP [PMID 10965932, 23896426].
IGKV3-20 has its state changed by MCOLN1 [PMID 20864526, 23896426]; MIR182 [PMID 22045813, 23896426]; MIR183 [PMID 22045813, 23896426]; MIR96 [PMID 22045813, 23896426]; MT1A [PMID 22995156, 23896426]; MT2A [PMID 20303360, 21328412, 22005883, 23896426]; MTHFR [PMID 23896426, 24583748]; MYL2 [PMID 23896426, 28212632]; NBDY [PMID 23720494, 23896426]; NGB [PMID 19154338, 23896426]; PPCDC [PMID 23720494, 23896426]; PSEN1 [PMID 21239495, 23896426]; SCO1 [PMID 21563821, 23896426]; SCO2 [PMID 21563821, 23345593, 23896426]; SELENBP1 [PMID 23720494, 23896426]; SLC11A2 [PMID 12388109, 19306086, 22562489, 23896426, 25483413, 28904291]; SLC30A1 [PMID 18615482, 23896426]; SLC30A2 [PMID 17065149, 17126599, 17349999, 19494234, 19496757, 23896426]; SLC30A3 [PMID 17349999, 23896426]; SLC30A5 [PMID 17234632, 23896426]; SLC30A8 [PMID 16984975, 23896426]; SLC31A1 [PMID 23896426, 25594011, 32278528]; SLC31A2 [PMID 23896426, 24522273]; SLC39A1 [PMID 11301334, 12888280, 14525987, 15322118, 17126599, 23896426 and 1 more]; SLC39A14 [PMID 23896426, 28904291].
IGKV3-20 has its state changed by SLC39A4 [PMID 12801924, 14709598, 15322118, 17126599, 17202136, 23896426]; SLC39A6 [PMID 12839489, 17126599, 18272141, 23896426]; SLC39A8 [PMID 18390834, 22345571, 23896426, 26102734, 34822840]; SLC47A1 [PMID 23896426, 27871888]; SLC47A2 [PMID 23896426, 27871888]; SLC4A7 [PMID 17687451, 23896426]; SLC8A1 [PMID 10329968, 23896426]; SMIM1 [PMID 23720494, 23896426]; STIM1 [PMID 23896426, 24953315]; TNF [PMID 7532385, 16513158, 19306086, 22345571, 23896426]; TRPC1 [PMID 23896426, 24953315]; TRPM7 [PMID 23896426, 30770447, 32080757]; TRPV5 [PMID 23896426, 23968883]; TRPV6 [PMID 21146870, 23896426, 23968883]; VDR [PMID 19515364, 20692022, 23433214, 23896426].
IGKV3-20 is affected by Copper; Zinc deficiency; bisphenol A [PMID 31675489]; cadmium atom; lead(0); nickel atom.